Sfxn4 (MGI:MGI:2137680)
GO-CAM causal activity model. Organism: Mus musculus.

Other statements:
- Sfxn4 (located in mitochondrion (part of brain)) [PMID 14651853]
- Sfxn4 (located in mitochondrion (part of liver)) [PMID 14651853]
- Sfxn4 (located in mitochondrion (part of metanephros)) [PMID 14651853]
- Sfxn4 (located in mitochondrion) [PMID 18614015]